Reaction: Echinenone <=> Canthaxanthin
KEGG reaction R12180

Equation:
Echinenone <=> Canthaxanthin

Compounds:
  Canthaxanthin (C08583, C40H52O2)
  Echinenone (C08592, C40H54O)

Substrate-product pairs:
  Canthaxanthin / Echinenone (RC01900)

Pathways:
  Carotenoid biosynthesis (map00906)
  Metabolic pathways (map01100)
  Biosynthesis of secondary metabolites (map01110)

Orthologs:
  beta-carotene ketolase (CrtO type) (crtO, K02292)

Comment:
  incomplete reaction
